EC 3.4.11.9: Xaa-Pro aminopeptidase (BRENDA) (part 4 of 7)
Reaction: release of any N-terminal amino acid, including proline, that is linked to proline, even from a dipeptide or tripeptide

IC50:
- 0.22 mM for L-Ala-L-Pro-L-Ala (wild-type, pH 8.1, 37°C); Escherichia coli [Graham 2006]

KM:
- Michaelis-Menten kinetics; Toxoplasma gondii [Yang 2016]
- Michaelis-Menten steady-state kinetics. Kinetic parameters for R535A hcAMPP measured in the presence and absence of guanidine hydrochloride, overview; Homo sapiens [Chang 2018]
- 0.0007 mM for Arg-Pro-Pro-benzylamide; Cavia porcellus [Ryan 1992]
- 0.00883 mM for N6-(2-aminobenzoyl)-L-Lys-L-Pro-L-Pro-4-nitroanilide (recombinant enzyme, pH 7.5, 30°C); Synechocystis sp. PCC 6803 [Baik 2018]
- 0.018 mM for K(Dnp)PPGFSPK(Abz)NH2; Homo sapiens [Molinaro 2005]
- 0.019 mM for K(Dnp)PPK(Abz)NH2; Homo sapiens [Molinaro 2005]
- 0.02 mM for K(Dnp)PPGK(Abz)NH2; Homo sapiens [Molinaro 2005]
- 0.021 mM for bradykinin; Rattus norvegicus [Orawski 1995]
- 0.03 mM for L-Arg-L-Pro-L-Pro-Gly; Rattus norvegicus [Orawski 1995]
- 0.032 mM for Arg-Pro-Pro-Gly-Phe-Ser; Rattus norvegicus [Orawski 1995]
- 0.038 mM for Lys(epsilon-dinitrophenol)-Pro-Pro-NH-CH3-CH2-NH-2-aminobenzoyl; Rattus norvegicus [Holtzman 1987]
- 0.039 mM for Arg-Pro-Pro-Gly-Phe-Ser-Pro-Phe; Rattus norvegicus [Orawski 1995]
- 0.045 mM for bradykinin (pH 8.0, 35°C); Caenorhabditis elegans [Laurent 2001]
- 0.047 mM for bradykinin (mutant R404A, pH 7.5, 37°C); Escherichia coli [Jao 2006]
- 0.048 mM for Arg-Pro-Pro-Gly-Phe; Rattus norvegicus [Orawski 1995]
- 0.051 mM for Arg-Pro-Pro-Gly-Phe-Ser-Pro; Rattus norvegicus [Orawski 1995]
- 0.056 mM for des-Arg9-bradykinin (pH 7.4, 37°C); Homo sapiens [Molinaro 2005]
- 0.058 mM for bradykinin (37°C, wild-type enzyme); Sus scrofa [Cottrell 2000b]
- 0.075 mM for bradykinin (pH 7.4, 37°C); Homo sapiens [Molinaro 2005]
- 0.076 mM for Arg-Pro-Pro-Gly-Phe-Ser-Pro-Phe-Arg; Bos taurus [Simmons 1992]
- 0.077 mM for Substance P (pH 8.2, 37°C, recombinant wild-type enzyme); Homo sapiens [Cottrell 2000a]
- 0.078 mM for bradykinin (wild type enzyme in 100 mM Tris-HCl (pH 8.0) and 100 mM NaCl at 37°C); Homo sapiens [Li 2008]
- 0.087 mM for 2-aminobenzoyl-L-Lys-L-Pro-L-Pro-4-nitroanilide (wild-type, pH 8.1, 37°C); Escherichia coli [Graham 2006]
- 0.087 mM for Abz-L-Lys-L-Pro-L-Pro-4-nitroanilide (wild-type, pH 8.1, 37°C); Escherichia coli [Graham 2006]
- 0.1 mM for Lys(epsilon-dinitrophenol)-Pro-Pro-NH-CH3-CH2-NH-2-aminobenzoyl; Homo sapiens [Holtzman 1987]
- 0.101 mM for bradykinin (pH 8.2, 37°C, recombinant wild-type enzyme); Homo sapiens [Cottrell 2000a]
- 0.14 mM for 2-aminobenzoyl-L-Lys-L-Pro-L-Pro-4-nitroanilide (mutant H350A, pH 8.1, 37°C); Escherichia coli [Graham 2006]
- 0.14 mM for Abz-L-Lys-L-Pro-L-Pro-4-nitroanilide (mutant H350, pH 8.1, 37°C); Escherichia coli [Graham 2006]
- 0.14 mM for bradykinin (pH 7.5, 37°C); Plasmodium falciparum [Ragheb 2009]
- 0.144 mM for bradykinin (pH 7.5, 37°C, recombinant mutant R535A, with 1.0 mM guanidine hydrochloride); Homo sapiens [Chang 2018]
- 0.15 mM for Arg-homoPro-Pro-Ala-NH2; Rattus norvegicus [Orawski 1995]
- 0.15 mM for Arg-Pro-Pro-Gly-Phe-Ser; Bos taurus [Simmons 1992]
- 0.15 mM for Arg-Pro-Pro-Gly-Phe-Ser-Pro-Phe; Bos taurus [Simmons 1992]
- 0.15 mM for Met-Ala-Ala (pH 8.0, 55°C, recombinant wild-type); Deinococcus radiodurans [Are 2018]
- 0.16 mM for Arg-Pro-Pro; Rattus norvegicus [Harbeck 1991]
- 0.16 mM for bradykinin (mutant R153W/R370L, pH 7.5, 37°C); Escherichia coli [Jao 2006]
- 0.163 mM for bradykinin (pH 7.5, 37°C, recombinant mutant R535A, with 10 mM guanidine hydrochloride); Homo sapiens [Chang 2018]
- 0.17 mM for bradykinin (pH 7.5, 37°C, recombinant wild-type enzyme); Homo sapiens [Chang 2018]
- 0.18 mM for bradykinin (mutant R153L/R370L, pH 7.5, 37°C); Escherichia coli [Jao 2006]
- 0.2 mM for bradykinin (pH 7.5, 37°C, recombinant mutant Y527F); Homo sapiens [Chang 2018]
- 0.21 mM for bradykinin (mutant R370L, pH 7.5, 37°C); Escherichia coli [Jao 2006]
- 0.22 mM for (4-nitro)Phe-Pro-Pro-HN-CH2-CH2-NH-o-aminobenzoyl; Escherichia coli [Fleminger 1982]
- 0.23 mM for Met-Ala-Ala (pH 8.0, 55°C, recombinant wild-type); Escherichia coli [Are 2018]
- 0.25 mM for Arg-Pro-Pro-Gly-Phe-Ser-Pro; Bos taurus [Simmons 1992]
- 0.28 mM for bradykinin; Rattus norvegicus [Harbeck 1991]
- 0.308 mM for L-Arg-L-Pro-L-Pro (wild type enzyme in 100 mM Tris-HCl (pH 8.0) and 100 mM NaCl at 37°C); Homo sapiens [Li 2008]
- 0.32 mM for Gly-Pro-Hyp (without Mn2+); Rattus norvegicus [Orawski 1995]
- 0.327 mM for bradykinin (pH 7.5, 37°C, recombinant mutant R535A, with 0.1 mM guanidine hydrochloride); Homo sapiens [Chang 2018]
- 0.34 mM for Arg-Pro-Pro-Gly-Phe; Bos taurus [Simmons 1992]
- 0.35 mM for Arg-Pro-Pro (without Mn2+); Rattus norvegicus [Orawski 1995]
- 0.35 mM for bradykinin (pH 7.5, 37°C, recombinant mutant R535A); Homo sapiens [Chang 2018]
- 0.36 mM for Arg-Pro-Pro (in presence of 4 mM Mn2+); Rattus norvegicus [Orawski 1995]
- 0.391 mM for bradykinin (37°C, mutant H519L); Sus scrofa [Cottrell 2000b]
- 0.41 mM for bradykinin (mutant R404K, pH 7.5, 37°C); Escherichia coli [Jao 2006]
- 0.42 mM for bradykinin (mutant R153A, pH 7.5, 37°C); Escherichia coli [Jao 2006]
- 0.43 mM for bradykinin (mutant R153W, pH 7.5, 37°C); Escherichia coli [Jao 2006]
- 0.46 mM for Met-Ala-Ala (pH 8.0, 55°C, recombinant wild-type); Mycobacterium tuberculosis [Are 2018]
- 0.4697 mM for Gly-Pro-4-nitroanilide (pH 8, 37°C); Streptomyces lavendulae [Nandan 2014]
- 0.5 mM for bradykinin (37°C, mutant H519K); Sus scrofa [Cottrell 2000b]
- 0.51 mM for bradykinin (mutant R153L, pH 7.5, 37°C); Escherichia coli [Jao 2006]
- 0.51 mM for FPHFD (pH 7.5, 37°C); Plasmodium falciparum [Ragheb 2009]
- 0.51 mM for L-Ala-L-Pro-4-nitroanilide (chimera th-sl cAPP, pH 7.0, 30°C); Streptomyces lividans, Streptomyces murinus [Arima 2008]
- 0.6 mM for Tyr-Pro-Phe-Pro-Gly-Pro-Ile; Rattus norvegicus [Harbeck 1991]
- 0.6396 mM for bradykinin (pH 8, 37°C); Streptomyces lavendulae [Nandan 2014]
- 0.72 mM for Tyr-Ala-Ala (pH 7.5, 40°C); Saccharomyces cerevisiae [Singh 2019]
- 0.72 mM for Tyr-Pro-Leu-Gly-NH2; Rattus norvegicus [Harbeck 1991]
- 0.76 mM for Arg-Pro-Pro; Bos taurus [Simmons 1992]
- 0.77 mM for L-Ala-L-Pro-L-Ala (wild-type, pH 8.1, 37°C); Escherichia coli [Graham 2006]
- 0.78 mM for bradykinin (wild-type, pH 7.5, 37°C); Escherichia coli [Jao 2006]
- 0.837 mM for L-Arg-L-Pro-L-Pro (pH 7.4, 37°C); Homo sapiens [Molinaro 2005]
- 0.84 mM for bradykinin (mutant Y387F, pH 7.5, 37°C); Escherichia coli [Jao 2006]
- 0.86 mM for FPHFD (pH 5.5, 37°C); Plasmodium falciparum [Ragheb 2009]
- 0.9 mM for Leu-Pro-Pro; Lactococcus lactis [Mc Donnell 1997]
- 0.93 mM for Arg-Pro-Pro; Bos taurus [Orawski 1987]
- 0.96 mM for L-Met-L-Pro (pH 5.0, 80°C); Thermococcus onnurineus NA1 [Lee 2006]
- 0.97 mM for bradykinin (pH 6.5, 37°C); Plasmodium falciparum [Ragheb 2009]
- 1 mM for Arg-Pro-Pro; Rattus norvegicus [Orawski 1995]
- 1.02 mM for bradykinin (mutant W88L, pH 7.5, 37°C); Escherichia coli [Jao 2006]
- 1.02 mM for Tyr-Pro-Phe-Pro-Gly; Rattus norvegicus [Harbeck 1991]
- 1.2 mM for Tyr-Pro-Phe; Lactococcus lactis [Mc Donnell 1997]
- 1.23 mM for Arg-Pro; Rattus norvegicus [Harbeck 1991]
- 1.33 mM for L-Tyr-L-Pro-L-Phe-NH2; Rattus norvegicus [Harbeck 1991]
- 1.4 mM for Arg-Pro-Pro; Lactococcus lactis [Mc Donnell 1997]
- 1.4 mM for L-Ala-L-Pro-4-nitroanilide (recombinant enzyme, pH 7.4, 30°C); Streptomyces lividans [Arima 2008]
- 1.4 mM for Tyr-Pro-Phe-Pro-Gly-Pro-Ile; Lactococcus lactis [Mc Donnell 1997]
- 1.4 mM for YPWTQ (pH 7.5, 37°C); Plasmodium falciparum [Ragheb 2009]
- 1.5 mM for L-Ala-L-Pro-4-nitroanilide (native enzyme, pH 7.4, 30°C); Streptomyces murinus [Arima 2008]
- 1.6 mM for Tyr-Pro-Phe-Pro-Gly; Lactococcus lactis [Mc Donnell 1997]
- 1.7 mM for L-Ala-L-Pro-4-nitroanilide (recombinant enzyme, pH 7.4, 30°C); Streptomyces murinus [Arima 2008]
- 1.8 mM for Tyr-Pro-Ala (pH 7.5, 40°C); Saccharomyces cerevisiae [Singh 2019]
- 1.8 mM for YPWTQ (pH 5.5, 37°C); Plasmodium falciparum [Ragheb 2009]
- 1.9 mM for Met-Pro-Ala (pH 8.0, 55°C, recombinant wild-type); Deinococcus radiodurans [Are 2018]
- 11.9 mM for Met-Pro (pH 8.0, 55°C, recombinant wild-type); Deinococcus radiodurans [Are 2018]
- 13.6 mM for L-Val-L-Pro-L-Pro (pH 7, temperature not specified in the publication); Lactococcus lactis subsp. lactis [Stressler 2012]
- 13.82 mM for Gly-Pro-Pro-p-nitroanilide; Rattus norvegicus [Lasch 1988]
- 16.9 mM for L-Ala-L-Pro-4-nitroanilide (chimera sl-th cAPP, pH 8.2, 30°C); Streptomyces lividans, Streptomyces murinus [Arima 2008]
- 2 mM for Gly-Pro-Hyp (in presence of 4 mM Mn2+); Rattus norvegicus [Orawski 1995]
- 2 mM for Met-Pro-Ala (pH 7.5, 40°C); Saccharomyces cerevisiae [Singh 2019]
- 2.1 mM for Arg-Pro-Ala (pH 8.0, 55°C, recombinant wild-type); Deinococcus radiodurans [Are 2018]
- 2.5 mM for L-Ile-L-Pro-L-Pro (pH 7, temperature not specified in the publication); Lactococcus lactis subsp. lactis [Stressler 2012]
- 2.7 mM for Gly-Pro-Hyp; Sus scrofa [Lloyd 1996]
- 3 mM for (4-nitro)Phe-Pro-HN-CH2-CH2-NH-o-aminobenzoyl; Escherichia coli [Fleminger 1982]
- 3 mM for Met-Pro-Ala (pH 8.0, 55°C, recombinant wild-type); Escherichia coli [Are 2018]
- 3.5 mM for Arg-Pro-Ala (pH 8.0, 55°C, recombinant mutant R55A); Deinococcus radiodurans [Are 2018]
- 3.9 mM for Met-Pro-Ala (pH 8.0, 55°C, recombinant mutant Y56A); Deinococcus radiodurans [Are 2018]
- 4 mM for Met-Pro-Ala (pH 8.0, 55°C, recombinant mutant D53A); Deinococcus radiodurans [Are 2018]
- 4.7 mM for L-Leu-L-Pro-L-Pro (pH 7, temperature not specified in the publication); Lactococcus lactis subsp. lactis [Stressler 2012]
- 40.4 mM for Gly-Pro-Hyp; Rattus norvegicus [Matsumoto 1995]
- 6 mM for Arg-Pro-Ala (pH 8.0, 55°C, recombinant mutant D53A); Deinococcus radiodurans [Are 2018]
- 6.1 mM for Met-Pro-Ala (pH 8.0, 55°C, recombinant mutant R55A); Deinococcus radiodurans [Are 2018]
- 6.3 mM for Met-Pro (pH 8.0, 55°C, recombinant wild-type); Mycobacterium tuberculosis [Are 2018]
- 6.7 mM for bradykinin (pH 5.5, 37°C); Plasmodium falciparum [Ragheb 2009]
- 7.9 mM for Met-Pro (pH 8.0, 55°C, recombinant wild-type); Escherichia coli [Are 2018]
- 8.4 mM for Arg-Pro-Ala (pH 8.0, 55°C, recombinant mutant Y56A); Deinococcus radiodurans [Are 2018]
- 9 mM for Met-Pro-Ala (pH 8.0, 55°C, recombinant wild-type); Mycobacterium tuberculosis [Are 2018]

kcat:
- 0.17 s-1 for bradykinin (37°C, mutant H519K); Sus scrofa [Cottrell 2000b]
- 0.17 s-1 for bradykinin (mutant R404A, pH 7.5, 37°C); Escherichia coli [Jao 2006]
- 0.24 s-1 for bradykinin (mutant R404K, pH 7.5, 37°C); Escherichia coli [Jao 2006]
- 0.77 s-1 for L-Ala-L-Pro-L-Ala (wild-type, pH 8.1, 37°C); Escherichia coli [Graham 2006]
- 0.9 s-1 for bradykinin (pH 7.5, 37°C, recombinant mutant R535A); Homo sapiens [Chang 2018]
- 1.18 s-1 for bradykinin (37°C, wild-type enzyme); Sus scrofa [Cottrell 2000b]
- 1.4 s-1 for Tyr-Ala-Ala (pH 7.5, 40°C); Saccharomyces cerevisiae [Singh 2019]
- 1.5 s-1 for L-Ala-L-Pro-4-nitroanilide (chimera th-sl cAPP, pH 7.0, 30°C); Streptomyces lividans, Streptomyces murinus [Arima 2008]
- 1.5 s-1 for Met-Ala-Ala (pH 8.0, 55°C, recombinant wild-type); Escherichia coli [Are 2018]
- 1.8 s-1 for bradykinin (pH 7.5, 37°C, recombinant mutant Y527F); Homo sapiens [Chang 2018]
- 1.82 s-1 for bradykinin (37°C, mutant H519L); Sus scrofa [Cottrell 2000b]
- 10.5 s-1 for Met-Ala-Ala (pH 8.0, 55°C, recombinant wild-type); Deinococcus radiodurans [Are 2018]
- 101 s-1 for Arg-Pro-Ala (pH 8.0, 55°C, recombinant mutant R55A); Deinococcus radiodurans [Are 2018]
- 102 s-1 for bradykinin (mutant R370L, pH 7.5, 37°C); Escherichia coli [Jao 2006]
- 109 s-1 for bradykinin (mutant R153L, pH 7.5, 37°C); Escherichia coli [Jao 2006]
- 11 s-1 for Arg-Pro-Pro-Gly-Phe-Ser; Rattus norvegicus [Orawski 1995]
- 11 s-1 for bradykinin (pH 7.5, 37°C, recombinant wild-type enzyme); Homo sapiens [Chang 2018]
- 12 s-1 for Arg-Pro-Pro-Gly-Phe-Ser-Pro-Phe-Arg; Rattus norvegicus [Orawski 1995]
- 12 s-1 for YPWTQ (pH 5.5, 37°C); Plasmodium falciparum [Ragheb 2009]
- 120 s-1 for Arg-Pro-Pro; Bos taurus [Simmons 1992]
- 125 s-1 for Arg-Pro-Pro-benzylamide; Cavia porcellus [Ryan 1992]
- 126 s-1 for Met-Pro-Ala (pH 8.0, 55°C, recombinant wild-type); Mycobacterium tuberculosis [Are 2018]
- 13 s-1 for Arg-Pro-Pro-Gly-Phe-Ser-Pro-Phe; Rattus norvegicus [Orawski 1995]
- 13.8 s-1 for bradykinin (mutant W88L, pH 7.5, 37°C); Escherichia coli [Jao 2006]
- 135 s-1 for (4-nitro)Phe-Pro-HN-CH2-CH2-NH-o-aminobenzoyl; Escherichia coli [Fleminger 1982]
- 14 s-1 for Tyr-Pro-Ala (pH 7.5, 40°C); Saccharomyces cerevisiae [Singh 2019]
- 140 s-1 for Met-Pro-Ala (pH 8.0, 55°C, recombinant mutant Y56A); Deinococcus radiodurans [Are 2018]
- 144 s-1 for Met-Pro-Ala (pH 8.0, 55°C, recombinant mutant R55A); Deinococcus radiodurans [Are 2018]
- 15 s-1 for Arg-Pro-Pro-Gly-Phe; Rattus norvegicus [Orawski 1995]
- 150 s-1 for Arg-Pro-Pro; Rattus norvegicus [Orawski 1995]
- 150 s-1 for YPWTQ (pH 7.5, 37°C); Plasmodium falciparum [Ragheb 2009]
- 152 s-1 for Arg-Pro-Ala (pH 8.0, 55°C, recombinant mutant Y56A); Deinococcus radiodurans [Are 2018]
- 16 s-1 for Arg-Pro-Pro-Gly-Phe-Ser-Pro; Rattus norvegicus [Orawski 1995]
- 16 s-1 for bradykinin (pH 7.5, 37°C); Plasmodium falciparum [Ragheb 2009]
- 160 s-1 for bradykinin (pH 5.5, 37°C); Plasmodium falciparum [Ragheb 2009]
- 17 s-1 for L-Arg-L-Pro-L-Pro-Gly; Rattus norvegicus [Orawski 1995]
- 18 s-1 for Met-Pro (pH 8.0, 55°C, recombinant wild-type); Mycobacterium tuberculosis [Are 2018]
- 180 s-1 for Arg-Pro-Pro (in presence of 4 mM Mn2+); Rattus norvegicus [Orawski 1995]
- 2 s-1 for bradykinin (pH 7.5, 37°C, recombinant mutant R535A, with 0.1 mM guanidine hydrochloride); Homo sapiens [Chang 2018]
- 2-8 s-1 for Met-Pro-Ala (pH 8.0, 55°C, recombinant wild-type); Escherichia coli [Are 2018]
- 2.94 s-1 for bradykinin (37°C, mutant H519L); Sus scrofa [Cottrell 2000b]
- 20 s-1 for (4-nitro)Phe-Pro-Pro-HN-CH2-CH2-NH-o-aminobenzoyl; Escherichia coli [Fleminger 1982]
- 230 s-1 for Arg-Pro-Pro (without 4 mM Mn2+); Rattus norvegicus [Orawski 1995]
- 240 s-1 for Arg-Pro-Ala (pH 8.0, 55°C, recombinant wild-type); Deinococcus radiodurans [Are 2018]
- 242 s-1 for Met-Pro-Ala (pH 8.0, 55°C, recombinant wild-type); Deinococcus radiodurans [Are 2018]
- 25.7 s-1 for Met-Pro-Ala (pH 7.5, 40°C); Saccharomyces cerevisiae [Singh 2019]
- 26 s-1 for Arg-Pro-Pro-Gly-Phe-Ser-Pro-Phe-Arg; Bos taurus [Simmons 1992]
- 26 s-1 for Tyr-Pro-Phe-Pro-Gly-Pro-Ile; Rattus norvegicus [Harbeck 1991]
- 29 s-1 for Arg-Pro-Ala (pH 8.0, 55°C, recombinant mutant D53A); Deinococcus radiodurans [Are 2018]
- 3.1 s-1 for Substance P (pH 8.2, 37°C, recombinant wild-type enzyme); Homo sapiens [Cottrell 2000a]
- 3.13 s-1 for bradykinin (pH 8.2, 37°C, recombinant wild-type enzyme); Homo sapiens [Cottrell 2000a]
- 3.2 s-1 for bradykinin (pH 7.5, 37°C, recombinant mutant R535A, with 1.0 mM guanidine hydrochloride); Homo sapiens [Chang 2018]
- 3.8 s-1 for bradykinin (wild type enzyme in 100 mM Tris-HCl (pH 8.0) and 100 mM NaCl at 37°C); Homo sapiens [Li 2008]
- 30 s-1 for Arg-Pro-Pro-Gly-Phe-Ser; Bos taurus [Simmons 1992]
- 32 s-1 for Tyr-Pro-Phe-Pro-Gly; Rattus norvegicus [Harbeck 1991]
- 33 s-1 for Met-Pro (pH 8.0, 55°C, recombinant wild-type); Escherichia coli [Are 2018]
- 35 s-1 for Met-Pro-Ala (pH 8.0, 55°C, recombinant mutant D53A); Deinococcus radiodurans [Are 2018]
- 38 s-1 for bradykinin; Rattus norvegicus [Harbeck 1991]
- 39 s-1 for Arg-Pro-Pro-Gly-Phe-Ser-Pro-Phe; Bos taurus [Simmons 1992]
- 398 s-1 for L-Ala-L-Pro-4-nitroanilide (recombinant enzyme, pH 7.4, 30°C); Streptomyces murinus [Arima 2008]
- 4.2 s-1 for bradykinin (mutant Y387F, pH 7.5, 37°C); Escherichia coli [Jao 2006]
- 4.48 s-1 for bradykinin (pH 8.2, 37°C, recombinant wild-type enzyme); Homo sapiens [Cottrell 2000a]
- 40 s-1 for Tyr-Pro-Leu-Gly-NH2; Rattus norvegicus [Harbeck 1991]
- 41 s-1 for Arg-Pro-Pro-Gly-Phe-Ser-Pro; Bos taurus [Simmons 1992]
- 45.7 s-1 for L-Ala-L-Pro-4-nitroanilide (recombinant enzyme, pH 7.4, 30°C); Streptomyces lividans [Arima 2008]
- 47.2 s-1 for Gly-Pro-Pro-p-nitroanilide; Rattus norvegicus [Lasch 1988]
- 48 s-1 for Arg-Pro-Pro-Gly-Phe; Bos taurus [Simmons 1992]
- 48 s-1 for Gly-Pro-Hyp; Rattus norvegicus [Orawski 1995]
- 487 s-1 for L-Ala-L-Pro-4-nitroanilide (native enzyme, pH 7.4, 30°C); Streptomyces murinus [Arima 2008]
- 49 s-1 for Arg-Pro-Pro; Rattus norvegicus [Harbeck 1991]
- 5 s-1 for Met-Ala-Ala (pH 8.0, 55°C, recombinant wild-type); Mycobacterium tuberculosis [Are 2018]
- 5.4 s-1 for FPHFD (pH 5.5, 37°C); Plasmodium falciparum [Ragheb 2009]
- 541 s-1 for L-Met-L-Pro (pH 5.0, 80°C); Thermococcus onnurineus NA1 [Lee 2006]
- 57 s-1 for bradykinin (mutant R153L/R370L, pH 7.5, 37°C); Escherichia coli [Jao 2006]
- 58 s-1 for L-Tyr-L-Pro-L-Phe-NH2; Rattus norvegicus [Harbeck 1991]
- 6 s-1 for L-Ala-L-Pro-4-nitroanilide (chimera sl-th cAPP, pH 8.2, 30°C); Streptomyces lividans, Streptomyces murinus [Arima 2008]
- 6.08 s-1 for bradykinin (37°C, wild-type enzyme); Sus scrofa [Cottrell 2000b]
- 69 s-1 for bradykinin (wild-type, pH 7.5, 37°C); Escherichia coli [Jao 2006]
- 69 s-1 for Gly-Pro-Hyp (in presence of 4 mM Mn2+); Rattus norvegicus [Orawski 1995]
- 7.3 s-1 for Abz-L-Lys-L-Pro-L-Pro-4-nitroanilide (mutant H350, pH 8.1, 37°C); Escherichia coli [Graham 2006]
- 7.7 s-1 for L-Arg-L-Pro-L-Pro (wild type enzyme in 100 mM Tris-HCl (pH 8.0) and 100 mM NaCl at 37°C); Homo sapiens [Li 2008]
- 70 s-1 for bradykinin (mutant R153W, pH 7.5, 37°C); Escherichia coli [Jao 2006]
- 72 s-1 for bradykinin (mutant R153A, pH 7.5, 37°C); Escherichia coli [Jao 2006]
- 73 s-1 for Arg-Pro; Rattus norvegicus [Harbeck 1991]
- 8.3 s-1 for bradykinin (pH 7.5, 37°C, recombinant mutant R535A, with 10 mM guanidine hydrochloride); Homo sapiens [Chang 2018]
- 8.6 s-1 for FPHFD (pH 7.5, 37°C); Plasmodium falciparum [Ragheb 2009]
- 87 s-1 for bradykinin (mutant R153W/R370L, pH 7.5, 37°C); Escherichia coli [Jao 2006]
- 88 s-1 for bradykinin (pH 6.5, 37°C); Plasmodium falciparum [Ragheb 2009]
- 95 s-1 for Abz-L-Lys-L-Pro-L-Pro-4-nitroanilide (wild-type, pH 8.1, 37°C); Escherichia coli [Graham 2006]
- 97 s-1 for Met-Pro (pH 8.0, 55°C, recombinant wild-type); Deinococcus radiodurans [Are 2018]

kcat/KM:
- 1.94 mM-1 s-1 for Tyr-Ala-Ala (pH 7.5, 40°C); Saccharomyces cerevisiae [Singh 2019]
- 11 mM-1 s-1 for Met-Ala-Ala (pH 8.0, 55°C, recombinant wild-type); Mycobacterium tuberculosis [Are 2018]
- 114 mM-1 s-1 for Arg-Pro-Ala (pH 8.0, 55°C, recombinant wild-type); Deinococcus radiodurans [Are 2018]
- 12.8 mM-1 s-1 for Met-Pro-Ala (pH 7.5, 40°C); Saccharomyces cerevisiae [Singh 2019]
- 127 mM-1 s-1 for Met-Pro-Ala (pH 8.0, 55°C, recombinant wild-type); Deinococcus radiodurans [Are 2018]
- 14 mM-1 s-1 for Met-Pro-Ala (pH 8.0, 55°C, recombinant wild-type); Mycobacterium tuberculosis [Are 2018]
- 18 mM-1 s-1 for Arg-Pro-Ala (pH 8.0, 55°C, recombinant mutant Y56A); Deinococcus radiodurans [Are 2018]
- 2.57 mM-1 s-1 for bradykinin (pH 7.5, 37°C, recombinant mutant R535A); Homo sapiens [Chang 2018]
- 2.85 mM-1 s-1 for Met-Pro (pH 8.0, 55°C, recombinant wild-type); Mycobacterium tuberculosis [Are 2018]
- 22.22 mM-1 s-1 for bradykinin (pH 7.5, 37°C, recombinant mutant R535A, with 1.0 mM guanidine hydrochloride); Homo sapiens [Chang 2018]
- 24 mM-1 s-1 for Met-Pro-Ala (pH 8.0, 55°C, recombinant mutant R55A); Deinococcus radiodurans [Are 2018]
- 29 mM-1 s-1 for Arg-Pro-Ala (pH 8.0, 55°C, recombinant mutant R55A); Deinococcus radiodurans [Are 2018]
- 36 mM-1 s-1 for Met-Pro-Ala (pH 8.0, 55°C, recombinant mutant Y56A); Deinococcus radiodurans [Are 2018]
- 4.17 mM-1 s-1 for Met-Pro (pH 8.0, 55°C, recombinant wild-type); Escherichia coli [Are 2018]
- 4.8 mM-1 s-1 for Arg-Pro-Ala (pH 8.0, 55°C, recombinant mutant D53A); Deinococcus radiodurans [Are 2018]
- 50.92 mM-1 s-1 for bradykinin (pH 7.5, 37°C, recombinant mutant R535A, with 10 mM guanidine hydrochloride); Homo sapiens [Chang 2018]
- 6.12 mM-1 s-1 for bradykinin (pH 7.5, 37°C, recombinant mutant R535A, with 0.1 mM guanidine hydrochloride); Homo sapiens [Chang 2018]
- 6.5 mM-1 s-1 for Met-Ala-Ala (pH 8.0, 55°C, recombinant wild-type); Escherichia coli [Are 2018]
- 64.71 mM-1 s-1 for bradykinin (pH 7.5, 37°C, recombinant wild-type enzyme); Homo sapiens [Chang 2018]
- 7.78 mM-1 s-1 for Tyr-Pro-Ala (pH 7.5, 40°C); Saccharomyces cerevisiae [Singh 2019]
- 70 mM-1 s-1 for Met-Ala-Ala (pH 8.0, 55°C, recombinant wild-type); Deinococcus radiodurans [Are 2018]
- 8.15 mM-1 s-1 for Met-Pro (pH 8.0, 55°C, recombinant wild-type); Deinococcus radiodurans [Are 2018]
- 8.8 mM-1 s-1 for Met-Pro-Ala (pH 8.0, 55°C, recombinant mutant D53A); Deinococcus radiodurans [Are 2018]
- 9 mM-1 s-1 for bradykinin (pH 7.5, 37°C, recombinant mutant Y527F); Homo sapiens [Chang 2018]
- 9.3 mM-1 s-1 for Met-Pro-Ala (pH 8.0, 55°C, recombinant wild-type); Escherichia coli [Are 2018]

Specific activity:
- continuous spectrometric assay; Rattus norvegicus [Lasch 1988]
- the supernatant shows a specific activity of the recombinant enzyme of 117 units/mg, the cell-free extract shows a specific activity of the recombinant enzyme of 8 units/mg; Streptomyces murinus [Hatanaka 2008]
- 0.016 µmol/min/mg (humans with previous angiotensin-converting enzyme-inhibitor treatment-associated angio-oedema); Homo sapiens [Adam 2002]
- 0.022-0.023 µmol/min/mg (humans without angiotensin-converting enzyme-inhibitor treatment-associated angio-oedema); Homo sapiens [Adam 2002]
- 0.0375 µmol/min/mg (recombinant wild-type enzyme, substrate bradykinin); Sus scrofa [Cottrell 2000b]
- 0.17 µmol/min/mg (mutant R404A, pH 7.5, 37°C); Escherichia coli [Jao 2006]
- 0.21 µmol/min/mg; Escherichia coli [Yoshimoto 1988a]
- 0.95 µmol/min/mg (mutant R404A, presence of guanidine, pH 7.5, 37°C); Escherichia coli [Jao 2006]
- 1.343 µmol/min/mg; Lactococcus lactis [Mc Donnell 1997]
- 1480 µmol/min/mg (purified recombinant enzyme, pH 8.0, 37°C); Plasmodium falciparum [Drinkwater 2016]
- 177.69 µmol/min/mg (pH 8.5, 50°C, purified recombinant enzyme); Aspergillus oryzae [Matsushita-Morita 2017]
- 3.45 µmol/min/mg; Escherichia coli [Yoshimoto 1988b]
- 31.7 µmol/min/mg; Rattus norvegicus [Harbeck 1991]
- 3534 µmol/min/mg; Sus scrofa [Hooper 1990]

Function:
- Caenorhabditis elegans APP-1 shares similar mode of substrate binding and a common catalytic mechanism with other known X-prolyl aminopeptidases; Caenorhabditis elegans [Iyer 2015]
- Trichomonas vaginalis metalloproteinase TvMP50 is a monomeric aminopeptidase P-like enzyme; Trichomonas vaginalis [Arreola 2018]
- analysis of structure-function relationship of aminopeptidase P, structure modelling, overview. A loop extending from the active site is important for specific large-substrate binding, and this non-conserved surface loop is also critical for Pseudomonas aeruginosa virulence. The extended substrate binding site is identified to be responsible for virulence-related protein recognition.; Pseudomonas aeruginosa [Peng 2017]
- isozymes XPNPEP1 and -2 have comparable structural properties and similar substrate specificities; Homo sapiens [Drendel 2017]
- the active site includes the DXRY motif. Structure comparisons of small aminopeptidases-P; Mycobacterium tuberculosis [Are 2018]
- the protein adopts a two-domain structure typical of the M24B subfamily with an N-terminal domain (residues 1-121) and a C-terminal domain (residues 122-349). The C-terminal domain, adopting a typical pitabread-fold, houses the metal binding active site. Residues Asp53, Arg55, and Tyr56 are part of the conserved DXRY motif, which is important for enzymatic activity, His193 is expected to interact with the DXRY motif in the closed conformation and may also be involved in substrate binding, His281 is expected to be part of the proline binding pocket, and Arg298 is expected to interact with tripeptide and longer peptide substrates. Residue His93 is expected to interact with the DXRY motif in the closed conformation and may also be involved in substrate binding, His281 is expected to be part of the proline binding pocket, and Arg298 is expected to interact with tripeptide and longer peptide substratesBoth His281 and Arg298 residues are found to be disordered in the Dr-smAPP structure. The active site includes the DXRY motif. Structure comparisons of small aminopeptidases-P; Deinococcus radiodurans [Are 2018]
- the protein adopts a two-domain structure typical of the M24B subfamily with an N-terminal domain (residues 1-123) and a C-terminal domain (residues 124-360). The C-terminal domain, adopting a typical pita-bread-fold, houses the metal binding active site. The active site includes the DXRY motif. Structure comparisons of small aminopeptidases-P; Escherichia coli [Are 2018]
- three-dimensional modeling of the Synechocystis sp. PCC6803 PepP protein, overview. The PepP amino acid residues Asp260, Asp271, His354, Glu385, and Glu415 are involved in the formation of the enzym's catalytic site; Synechocystis sp. PCC 6803 [Baik 2018]
- three-dimensional structure analysis and structure-function analysis, structure comparisons, overview; Plasmodium falciparum [Drinkwater 2016]
- evolution (enzyme PepP belongs to the family of proline-specific aminopeptidases); Synechocystis sp. PCC 6803 [Baik 2018]
- evolution (enzyme TgAPP is a member of the M24 prolyl aminopeptidase family); Toxoplasma gondii [Yang 2016]
- evolution (pepP encodes an enzyme belonging to the aminopeptidases P (APPro) family, a type of metalloprotease that catalyzes the removal of the N-terminal residue from a polypeptide that has proline as the second residue. Enzyme PepP is highly conserved in all Pseudomonas aeruginosa genomes sequenced to date and has high genetic similarity with enzymes from other Pseudomonas species (82.4%-100% identity)); Pseudomonas aeruginosa [Peng 2017]
- evolution (the enzyme TvMP50 belong to the aminopeptidase P-like metalloproteinase subfamily A/B, family M24 of clan MG, Parabasalia group. The Parabasalia group contains two protein lineages with a pita bread fold; the ancestral monomeric group 1 is probably derived from an ancestral dimeric aminopeptidase P-type enzyme, and group 2 has a probable dimeric kind of ancestral eukaryotic prolidase lineage. Phylogenetic analysis, overview); Trichomonas vaginalis [Arreola 2018]
- evolution (the enzyme belongs to the M24B subfamily of aminoproteases); Escherichia coli, Deinococcus radiodurans [Are 2018]
- malfunction (Xpnpep1 knockout mice display severe growth retardation, microcephaly, and modest lethality. Imino-oligopeptide excretion is observed in urine samples from APP1-deficient mice); Mus musculus [Yoon 2012]
- malfunction (deletion of TgAPP gene in the parasite through a CRISPR/Cas9 system results in inhibition of growth indicating the importance of TgAPP); Toxoplasma gondii [Yang 2016]
- malfunction (in 2 families with an nephronophthisis-like phenotype, homozygous frameshift and splice-site mutations, respectively, are detected in the X-prolyl aminopeptidase 3 gene); Homo sapiens [OToole 2010]
- malfunction (suppression of zebrafish xpnpep3 phenocopied the developmental phenotypes of ciliopathy morphants, and this effect is rescued by human XPNPEP3 that is devoid of a mitochondrial localization signal, suggesting that the protein might also have mitochondrial-independent activity); Danio rerio [OToole 2010]
- metabolism (four metalloaminopeptidases (MAPs) play a role in peptide turnover in Pf parasites: leucyl aminopeptidase (PfA-M17), alanyl aminopeptidase (PfA-M1), aspartyl aminopeptidase (PfM18AAP), and aminopeptidase P (PfAPP). The substrate profile shows that PfAPP has the capacity to catalyze the removal of any N-terminal amino acid residue from peptides with a P1' proline, and that the other MAPs in Plasmodium falciparum are unable to perform this function); Plasmodium falciparum [Drinkwater 2016]
- metabolism (the genome of the unicellular cyanobacterium Synechocystis sp. PCC6803 contains 25 genes of aminopeptidases, among which only the sll0136 gene encodes a aminopeptidase P (PepP)); Synechocystis sp. PCC 6803 [Baik 2018]
- physiological function (Xaa-Pro aminopeptidase-1 is an anti-proliferative and anti-migratory exoprotease. Differential expression of Xaa-Pro aminopeptidases 1 and 2 in renal cancer, overview); Homo sapiens [Drendel 2017]

References:
[Yoshimoto 1988a] Yoshimoto, T.; Murayama, N.; Tsuru, D. A novel assay method for aminopeptidase P and partial purification of two types of the enzyme in Escherichia coli (1988), Agric. Biol. Chem., 52, 1957-1963.
[Yoshimoto 1988b] Yoshimoto, T.; Murayama, N.; Honda, T.; Tone, H.; Tsuru, D. Cloning and expression of aminopeptidase P gene from Escherichia coli HB101 and characterization of expressed enzyme (1988), J. Biochem., 104, 93-97.
[Lasch 1988] Lasch, J.; Koelsch, R.; Steinmetzer, T.; Neumann, U.; Demuth, H.U. Enzymic properties of intestinal aminopeptidase P: a new continuous assay (1988), FEBS Lett., 227, 171-174.
[Holtzman 1987] Holtzman, E.J.; Pillay, G.; Rosenthal, T.; Yaron, A. Aminopeptidase P activity in rat organs and human serum (1987), Anal. Biochem., 162, 476-481.
[Ryan 1992] Ryan, J.W.; Valido, F.; Berryer, P.; Chung, A.Y.K.; Ripka, J.E. Purification and characterization of guinea pig serum aminoacylproline hydrolase (aminopeptidase P) (1992), Biochim. Biophys. Acta, 1119, 140-147.
[Mc Donnell 1997] Mc Donnell, M.; Fitzgerald, R.; Fhaolain, I.N.; Jennings, P.V.; O'Cuinn, G. Purification and characterization of aminopeptidase P from Lactococcus lactis subsp. cremoris (1997), J. Dairy Res., 64, 399-407.
[Fleminger 1982] Fleminger, G.; Carmel, A.; Goldenberg, D.; Yaron, A. Fluorogenic substrates for bacterial aminopeptidase P and its analogs detected in human serum and calf lung (1982), Eur. J. Biochem., 125, 609-615.
[Orawski 1995] Orawski, A.T.; Simmons, W.H. Purification and properties of membrane-bound aminopeptidase P from rat lung (1995), Biochemistry, 34, 11227-11236.
[Hooper 1990] Hooper, N.M.; Hryszko, J.; Turner, A.J. Purification and characterization of pig kidney aminopeptidase P. A glycosyl-phosphatidylinositol-anchored ectoenzyme (1990), Biochem. J., 267, 509-515.
[Simmons 1992] Simmons, W.H.; Orawski, A.T. Membrane-bound aminopeptidase P from bovine lung. Its purification, properties, and degradation of bradykinin (1992), J. Biol. Chem., 267, 4897-4903.
[Harbeck 1991] Harbeck, H.T.; Mentlein, R. Aminopeptidase P from rat brain. Purification and action on bioactive peptides (1991), Eur. J. Biochem., 198, 451-458.
[Lloyd 1996] Lloyd, G.S.; Hryszko, J.; Hooper, N.M.; Turner, A.J. Inhibition and metal ion activation of pig kidney aminopeptidase P. Dependence on nature of substrate (1996), Biochem. Pharmacol., 52, 229-236.
[Orawski 1987] Orawski, A.T.; Susz, J.P.; Simmons, W.H. Aminopeptidase P from bovine lung: solubilization, properties, and potential role in bradykinin degradation (1987), Mol. Cell. Biochem., 75, 123-132.
[Matsumoto 1995] Matsumoto, H.; Erickson, R.H.; Kim, Y.S. Localization and characterization of rat small intestinal aminopeptidase P and its role in prolyl peptide digestion (1995), J. Nutr. Biochem., 6, 104-110.
[Cottrell 2000a] Cottrell, G.S.; Hooper, N.M.; Turner, A.J. Cloning, expression, and characterization of human cytosolic aminopeptidase P: a single manganese(II)-dependent enzyme (2000), Biochemistry, 39, 15121-15128.
[Cottrell 2000b] Cottrell, G.S.; Hyde, R.J.; Lim, J.; Parsons, M.R.; Hooper, N.M.; Turner, A.J. Identification of critical residues in the active site of porcine membrane-bound aminopeptidase P (2000), Biochemistry, 39, 15129-15135.
[Laurent 2001] Laurent, V.; Brooks, D.R.; Coates, D.; Isaac, R.E. Functional expression and characterization of the cytoplasmic aminopeptidase P of Caenorhabditis elegans (2001), Eur. J. Biochem., 268, 5430-5438.
[Adam 2002] Adam, A.; Cugno, M.; Molinaro, G.; Perez, M.; Lepage, Y.; Agostoni, A. Aminopeptidase P in individuals with a history of angio-oedema on ACE inhibitors (2002), Lancet, 359, 2088-2089.
[Lee 2006] Lee, H.S.; Kim, Y.J.; Bae, S.S.; Jeon, J.H.; Lim, J.K.; Jeong, B.C.; Kang, S.G.; Lee, J.H. Cloning, expression, and characterization of aminopeptidase P from the hyperthermophilic archaeon Thermococcus sp. strain NA1 (2006), Appl. Environ. Microbiol., 72, 1886-1890.
[Molinaro 2005] Molinaro, G.; Carmona, A.K.; Juliano, M.A.; Juliano, L.; Malitskaya, E.; Yessine, M.A.; Chagnon, M.; Lepage, Y.; Simmons, W.H.; Boileau, G.; Adam, A. Human recombinant membrane-bound aminopeptidase P: production of a soluble form and characterization using novel, internally quenched fluorescent substrates (2005), Biochem. J., 385, 389-397.
[Jao 2006] Jao, S.C.; Huang, L.F.; Hwang, S.M.; Li, W.S. Tyrosine 387 and arginine 404 are critical in the hydrolytic mechanism of Escherichia coli aminopeptidase P (2006), Biochemistry, 45, 1547-1553.
[Graham 2006] Graham, S.C.; Lilley, P.E.; Lee, M.; Schaeffer, P.M.; Kralicek, A.V.; Dixon, N.E.; Guss, J.M. Kinetic and crystallographic analysis of mutant Escherichia coli aminopeptidase P: insights into substrate recognition and the mechanism of catalysis (2006), Biochemistry, 45, 964-975.
[Arima 2008] Arima, J.; Uesugi, Y.; Iwabuchi, M.; Hatanaka, T. Streptomyces aminopeptidase P: biochemical characterization and insight into the roles of its N-terminal domain (2008), Protein Eng. Des. Sel., 21, 45-53.
[Li 2008] Li, X.; Lou, Z.; Li, X.; Zhou, W.; Ma, M.; Cao, Y.; Geng, Y.; Bartlam, M.; Zhang, X.C.; Rao, Z. Structure of human cytosolic X-prolyl aminopeptidase: a double Mn(II)-dependent dimeric enzyme with a novel three-domain subunit (2008), J. Biol. Chem., 283, 22858-22866.
[Hatanaka 2008] Hatanaka, T.; Onaka, H.; Arima, J.; Uraji, M.; Uesugi, Y.; Usuki, H.; Nishimoto, Y.; Iwabuchi, M. pTONA5: a hyperexpression vector in Streptomycetes (2008), Protein Expr. Purif., 62, 244-248.
[Ragheb 2009] Ragheb, D.; Bompiani, K.; Dalal, S.; Klemba, M. Evidence for catalytic roles for Plasmodium falciparum aminopeptidase P in the food vacuole and cytosol (2009), J. Biol. Chem., 284, 24806-24815.
[OToole 2010] OToole, J.F.; Liu, Y.; Davis, E.E.; Westlake, C.J.; Attanasio, M.; Otto, E.A.; Seelow, D.; Nurnberg, G.; Becker, C.; Nuutinen, M.; Kaerppae, M.; Ignatius, J.; Uusimaa, J.; Pakanen, S.; Jaakkola, E.; van den Heuvel, L.P.; Fehrenbach, H.; Wiggins, R.; Goyal, M.; Zhou, W.; Wolf, M.T.; Wise, E.; Helou, J.; A, A.l. Individuals with mutations in XPNPEP3, which encodes a mitochondrial protein, develop a nephronophthisis-like nephropathy (2010), J. Clin. Invest., 120, 791-802.
[Stressler 2012] Stressler, T.; Eisele, T.; Schlayer, M.; Fischer, L. Production, active staining and gas chromatography assay analysis of recombinant aminopeptidase P from Lactococcus lactis ssp. lactis DSM 20481 (2012), AMB Express, 2, 39.
[Yoon 2012] Yoon, S.H.; Bae, Y.S.; Mun, M.S.; Park, K.Y.; Ye, S.K.; Kim, E.; Kim, M.H. Developmental retardation, microcephaly, and peptiduria in mice without aminopeptidase P1 (2012), Biochem. Biophys. Res. Commun., 429, 204-209.
[Nandan 2014] Nandan, A.S.; Nampoothiri, K.M. Unveiling aminopeptidase P from Streptomyces lavendulae: molecular cloning, expression and biochemical characterization (2014), Enzyme Microb. Technol., 55, 7-13.
[Drinkwater 2016] Drinkwater, N.; Sivaraman, K.K.; Bamert, R.S.; Rut, W.; Mohamed, K.; Vinh, N.B.; Scammells, P.J.; Drag, M.; McGowan, S. Structure and substrate fingerprint of aminopeptidase P from Plasmodium falciparum (2016), Biochem. J., 473, 3189-3204 .
[Baik 2018] Baik, A.S.; Mironov, K.S.; Arkhipov, D.V.; Piotrovskii, M.S.; Pojidaeva, E.S. Characterization of aminopeptidase P from the unicellular cyanobacterium Synechocystis sp. PCC6803 (2018), Dokl. Biochem. Biophys., 481, 190-194 .
[Singh 2019] Singh, R.; Goyal, V.D.; Kumar, A.; Sabharwal, N.S.; Makde, R.D. Crystal structures and biochemical analyses of intermediate cleavage peptidase role of dynamics in enzymatic function (2019), FEBS Lett., 593, 443-454 .
[Iyer 2015] Iyer, S.; La-Borde, P.J.; Payne, K.A.; Parsons, M.R.; Turner, A.J.; Isaac, R.E.; Acharya, K.R. Crystal structure of X-prolyl aminopeptidase from Caenorhabditis elegans A cytosolic enzyme with a di-nuclear active site (2015), FEBS open bio, 5, 292-302 .
[Peng 2017] Peng, C.T.; Liu, L.; Li, C.C.; He, L.H.; Li, T.; Shen, Y.L.; Gao, C.; Wang, N.Y.; Xia, Y.; Zhu, Y.B.; Song, Y.J.; Lei, Q.; Yu, L.T.; Bao, R. Structure-function relationship of aminopeptidase P from Pseudomonas aeruginosa (2017), Front. Microbiol., 8, 2385 .
[Matsushita-Morita 2017] Matsushita-Morita, M.; Tada, S.; Suzuki, S.; Hattori, R.; Kusumoto, K.I. Enzymatic characterization of a novel Xaa-Pro aminopeptidase XpmA from Aspergillus oryzae expressed in Escherichia coli (2017), J. Biosci. Bioeng., 124, 534-541 .
[Arreola 2018] Arreola, R.; Villalpando, J.L.; Puente-Rivera, J.; Morales-Montor, J.; Rudino-Pinera, E.; Alvarez-Sanchez, M.E. Trichomonas vaginalis metalloproteinase TvMP50 is a monomeric aminopeptidase P-like enzyme (2018), Mol. Biotechnol., 60, 563-575 .
[Drendel 2017] Drendel, V.; Heckelmann, B.; Chen, C.Y.; Weisser, J.; Espadas, G.; Schell, C.; Sabido, E.; Werner, M.; Jilg, C.A.; Schilling, O. Proteome profiling of clear cell renal cell carcinoma in von Hippel-Lindau patients highlights upregulation of Xaa-Pro aminopeptidase-1, an anti-proliferative and anti-migratory exoprotease (2017), Oncotarget, 8, 100066-100078 .
[Yang 2016] Yang, M.; Zheng, J.; Jia, H.; Song, M. Functional characterization of X-prolyl aminopeptidase from Toxoplasma gondii (2016), Parasitology, 143, 1443-1449 .
[Chang 2018] Chang, H.C.; Kung, C.C.; Chang, T.T.; Jao, S.C.; Hsu, Y.T.; Li, W.S. Investigation of the proton relay system operative in human cystosolic aminopeptidase P (2018), PLoS ONE, 13, e0190816 .
[Are 2018] Are, V.; Kumar, A.; Goyal, V.; Gotad, S.; Ghosh, B.; Gadre, R.; Jamdar, S.; Makde, R. Structures and activities of widely conserved small prokaryotic aminopeptidases-P clarify classification of M24B peptidases (2018), Proteins, 87, 212-225 .